Reaction: glycine + ATP + L-phenylalanine = ADP + Gly-Phe + phosphate
Not balanced or not checked.

The same reaction in each source database:
- ModelSEED: ATP + Glycine + L-Phenylalanine = ADP + Phosphate + H+ + Gly-Phe

Names: L-amino acid ligase (gly-phe); LAAL24

Source identifiers: ModelSEED rxn09913
MetaNetX MNXR152183
